ModelSEED biochemistry: reactions without an EC number (Primary Database) (part 59 of 108)

21104 reactions.

O2 + 2 H+ + (7Z,10Z,13Z,16Z)-Docosatetraenoyl-CoA + Donor-H2 <=> 2 H2O + (4Z,7Z,10Z,13Z,16Z)-Docosapentaenoyl-CoA + Sulfur-Acceptors
  39655, rxn51033; Rhea 39655, 39656, 39657, 39658; not balanced as written (CI:-2)
a 1,2-diacyl-sn-glycero-3-phosphocholine + 3-acyl-sn-glycerol <=> a 1-acyl-sn-glycero-3-phosphocholine + 1,3-diacyl-sn-glycerol
  39659, rxn51034; Rhea 39659, 39660, 39661, 39662
H+ + a quinol + oxidized coenzyme F420-(gamma-L-Glu)(n) <=> a_quinone + reduced coenzyme F420-(gamma-L-Glu)(n)
  39663, rxn51035; Rhea 39663, 39664, 39665, 39666; not balanced as written (CPDFORMERROR)
H+ + Secondary alcohol + oxidized coenzyme F420-(gamma-L-Glu)(n) <=> a ketone + reduced coenzyme F420-(gamma-L-Glu)(n)
  39667, rxn51036; Rhea 39667, 39668, 39669, 39670; not balanced as written (CPDFORMERROR)
O2 + 2 H+ + 16:1-delta9-CoA + Donor-H2 <=> 2 H2O + 16:2-delta9,12-CoA + Sulfur-Acceptors
  39671, rxn51037; Rhea 39671, 39672, 39673, 39674; not balanced as written (CI:-2)
H+ + Malonyl-CoA + 16:1-delta9-CoA <=> CoA + CO2 + 3-oxo-(11Z)-octadecenoyl-CoA
  39675, rxn51038; Rhea 39675, 39676, 39677, 39678
H+ + Malonyl-CoA + (Z)-11-octadecenoic acyl-CoA <=> CoA + CO2 + 3-oxo-(13Z)-eicosenoyl-CoA
  39679, rxn51039; Rhea 39679, 39680, 39681, 39682
NADPH + H+ + 3-oxo-(11Z)-octadecenoyl-CoA <=> NADP + (R)-3-hydroxy-(11Z)-octadecenoyl-CoA
  39683, rxn51040; dG'0 -6.3 +/- 0.3 kcal/mol (eQuilibrator); Rhea 39683, 39684, 39685, 39686
(R)-3-hydroxy-(11Z)-octadecenoyl-CoA <=> H2O + (2E,11Z)-octadecenoyl-CoA
  39687, rxn51041; dG'0 0.6 +/- 0.4 kcal/mol (eQuilibrator); Rhea 39687, 39688, 39689, 39690
NADPH + H+ + (2E,11Z)-octadecenoyl-CoA => NADP + (Z)-11-octadecenoic acyl-CoA
  39691, rxn51042; dG'0 -15.5 +/- 0.4 kcal/mol (eQuilibrator); Rhea 39691, 39692, 39693, 39694
NADPH + H+ + 3-oxo-(13Z)-eicosenoyl-CoA <=> NADP + (R)-3-hydroxy-(13Z)-eicosenoyl-CoA
  39695, rxn51043; dG'0 -6.4 +/- 0.3 kcal/mol (eQuilibrator); Rhea 39695, 39696, 39697, 39698
(R)-3-hydroxy-(13Z)-eicosenoyl-CoA <=> H2O + (2E,13Z)-eicosadienoyl-CoA
  39699, rxn51044; dG'0 0.6 +/- 0.4 kcal/mol (eQuilibrator); Rhea 39699, 39700, 39701, 39702
NADPH + H+ + (2E,13Z)-eicosadienoyl-CoA => NADP + (13Z)-eicosenoyl-CoA
  39703, rxn51045; dG'0 -15.5 +/- 0.4 kcal/mol (eQuilibrator); Rhea 39703, 39704, 39705, 39706
O2 + 2 reduced coenzyme F420-(gamma-L-Glu)(n) <=> 2 H2O + 2 H+ + 2 oxidized coenzyme F420-(gamma-L-Glu)(n)
  39711, rxn51047; Rhea 39711, 39712, 39713, 39714; not balanced as written (CPDFORMERROR)
O2 + 2 H+ + (9Z,12Z,15Z,18Z)-Tetracosatetraenoyl-CoA + Donor-H2 <=> 2 H2O + (6Z,9Z,12Z,15Z,18Z)-Tetracosapentaenoyl-CoA + Sulfur-Acceptors
  39715, rxn51048; Rhea 39715, 39716, 39717, 39718; not balanced as written (CI:-2)
O2 + tetracosanoate + reduced [NADPH--hemoprotein reductase] <=> H2O + H+ + 24-hydroxytetracosanoate + oxidized [NADPH--hemoprotein reductase]
  39719, rxn51049; Rhea 39719, 39720, 39721, 39722; not balanced as written (CPDFORMERROR)
O2 + 3-Hydroxypalmitic acid + reduced [NADPH--hemoprotein reductase] <=> H2O + H+ + 3,16-dihydroxyhexadecanoate + oxidized [NADPH--hemoprotein reductase]
  39731, rxn51052; Rhea 39731, 39732, 39733, 39734; not balanced as written (CPDFORMERROR)
O2 + 3-hydroxyoctadecanoate + reduced [NADPH--hemoprotein reductase] <=> H2O + H+ + 3,18-dihydroxyoctadecanoate + oxidized [NADPH--hemoprotein reductase]
  39735, rxn51053; Rhea 39735, 39736, 39737, 39738; not balanced as written (CPDFORMERROR)
NADPH + O2 + H+ + 3-hydroxydodecanoate => H2O + NADP + 3,12-dihydroxydodecanoate
  39739, rxn51054; Rhea 39739, 39740, 39741, 39742
O2 + ddca + reduced [NADPH--hemoprotein reductase] <=> H2O + H+ + omega-1 laurate + oxidized [NADPH--hemoprotein reductase]
  39751, rxn51056; Rhea 39751, 39752, 39753, 39754; not balanced as written (CPDFORMERROR)
O2 + Arachidonate + reduced [NADPH--hemoprotein reductase] <=> H2O + H+ + 20-HETE + oxidized [NADPH--hemoprotein reductase]
  39755, rxn51057; Rhea 39755, 39756, 39757, 39758; not balanced as written (CPDFORMERROR)
O2 + Arachidonate + reduced [NADPH--hemoprotein reductase] <=> H2O + H+ + 19-hydroxy-(5Z,8Z,11Z,14Z)-eicosatetraenoate + oxidized [NADPH--hemoprotein reductase]
  39759, rxn51058; Rhea 39759, 39760, 39761, 39762; not balanced as written (CPDFORMERROR)
O2 + 20-HETE + reduced [NADPH--hemoprotein reductase] <=> 2 H2O + H+ + 20-oxo-(5Z,8Z,11Z,14Z)-eicosatetraenoate + oxidized [NADPH--hemoprotein reductase]
  39767, rxn51059; Rhea 39767, 39768, 39769, 39770; not balanced as written (CPDFORMERROR)
O2 + 20-oxo-(5Z,8Z,11Z,14Z)-eicosatetraenoate + reduced [NADPH--hemoprotein reductase] <=> H2O + 2 H+ + (5Z,8Z,11Z,14Z)-eicosatetraenedioate + oxidized [NADPH--hemoprotein reductase]
  39771, rxn51060; Rhea 39771, 39772, 39773, 39774; not balanced as written (CPDFORMERROR)
O2 + Eicosapentaenoic acid + reduced [NADPH--hemoprotein reductase] <=> H2O + H+ + 17,18-epoxy-(5Z,8Z,11Z,14Z)-eicosatetraenoate + oxidized [NADPH--hemoprotein reductase]
  39775, rxn51061; Rhea 39775, 39776, 39777, 39778; not balanced as written (CPDFORMERROR)
O2 + Eicosapentaenoic acid + reduced [NADPH--hemoprotein reductase] <=> H2O + H+ + 17R,18S-Epoxy-5Z,8Z,11Z,14Z-icosatetraenoic acid + oxidized [NADPH--hemoprotein reductase]
  39779, rxn51062; Rhea 39779, 39780, 39781, 39782; not balanced as written (CPDFORMERROR)
O2 + Eicosapentaenoic acid + reduced [NADPH--hemoprotein reductase] <=> H2O + H+ + (17S,18R)-epoxy-(5Z,8Z,11Z,14Z)-eicosatetraenoate + oxidized [NADPH--hemoprotein reductase]
  39783, rxn51063; Rhea 39783, 39784, 39785, 39786; not balanced as written (CPDFORMERROR)
O2 + Eicosapentaenoic acid + reduced [NADPH--hemoprotein reductase] <=> H2O + H+ + 19-hydroxy-(5Z,8Z,11Z,14Z,17Z)-eicosapentaenoate + oxidized [NADPH--hemoprotein reductase]
  39787, rxn51064; Rhea 39787, 39788, 39789, 39790; not balanced as written (CPDFORMERROR)
O2 + Eicosapentaenoic acid + reduced [NADPH--hemoprotein reductase] <=> H2O + H+ + 20-hydroxy-(5Z,8Z,11Z,14Z,17Z)-eicosapentaenoate + oxidized [NADPH--hemoprotein reductase]
  39791, rxn51065; Rhea 39791, 39792, 39793, 39794; not balanced as written (CPDFORMERROR)
NAD + 20-HETE <=> NADH + H+ + 20-oxo-(5Z,8Z,11Z,14Z)-eicosatetraenoate
  39799, rxn51067; dG'0 6.9 +/- 0.3 kcal/mol (eQuilibrator); Rhea 39799, 39800, 39801, 39802
H2O + NAD + 20-oxo-(5Z,8Z,11Z,14Z)-eicosatetraenoate => NADH + 2 H+ + (5Z,8Z,11Z,14Z)-eicosatetraenedioate
  39803, rxn51068; dG'0 -8.9 +/- 0.4 kcal/mol (eQuilibrator); Rhea 39803, 39804, 39805, 39806
O2 + Arachidonate + reduced [NADPH--hemoprotein reductase] <=> H2O + H+ + 18-hydroxy-(5Z,8Z,11Z,14Z)-eicosatetraenoate + oxidized [NADPH--hemoprotein reductase]
  39811, rxn51069; Rhea 39811, 39812, 39813, 39814; not balanced as written (CPDFORMERROR)
O2 + 2 H+ + ocdca + 2 Fe(II)-[cytochrome b5] <=> H2O + (R)-2-Hydroxystearate + 2 Fe(III)-[cytochrome b5]
  39815, rxn51070; Rhea 39815, 39816, 39817, 39818; not balanced as written (CPDFORMERROR)
O2 + 2 H+ + Docosanoate + 2 Fe(II)-[cytochrome b5] <=> H2O + 2-hydroxy behenic + 2 Fe(III)-[cytochrome b5]
  39819, rxn51071; Rhea 39819, 39820, 39821, 39822; not balanced as written (CPDFORMERROR)
O2 + 2 H+ + Arachidic acid + 2 Fe(II)-[cytochrome b5] <=> H2O + 2-hydroxy-eicosanoate + 2 Fe(III)-[cytochrome b5]
  39823, rxn51072; Rhea 39823, 39824, 39825, 39826; not balanced as written (CPDFORMERROR)
an acyl-CoA + a 2,3-diacyl-sn-glycerol <=> CoA + a triacyl-sn-glycerol
  39839, rxn51073; Rhea 39839, 39840, 39841, 39842
an acyl-CoA + 1,3-diacyl-sn-glycerol <=> CoA + a triacyl-sn-glycerol
  39843, rxn51074; Rhea 39843, 39844, 39845, 39846
ATP + a 2-acylglycerol <=> ADP + H+ + 2-Acyl-sn-glycerol 3-phosphate
  39847, rxn51075; Rhea 39847, 39848, 39849, 39850
2 1-Acyl-sn-glycerols <=> Glycerol + a 1,2-diacyl-sn-glycerol
  39851, rxn51076; Rhea 39851, 39852, 39853, 39854
1-Acyl-sn-glycerols + a 1,2-diacyl-sn-glycerol <=> Glycerol + a triacyl-sn-glycerol
  39855, rxn51077; Rhea 39855, 39856, 39857, 39858
1-Acyl-sn-glycerols + 1,3-diacyl-sn-glycerol <=> Glycerol + a triacyl-sn-glycerol
  39859, rxn51078; Rhea 39859, 39860, 39861, 39862
1-Acyl-sn-glycerols + a 1,2-diacyl-sn-glycero-3-phosphocholine <=> a 1-acyl-sn-glycero-3-phosphocholine + 1,3-diacyl-sn-glycerol
  39863, rxn51079; Rhea 39863, 39864, 39865, 39866
CDP-ribitol + 3-O-[Rib-ol-P-3-beta-D-GalNAc-(1->3)-beta-D-GlcNAc-(1->4)-(O-6-P-alpha-D-Man)]-Thr-[protein] <=> CMP + H+ + 3-O-[Rib-ol-P-Rib-ol-P-3-beta-D-GalNAc-(1->3)-beta-D-GlcNAc-(1->4)-(O-6-P-alpha-D-Man)]-Thr-[protein]
  39867, rxn51080; Rhea 39867, 39868, 39869, 39870; not balanced as written (CPDFORMERROR)
a 1,2-diacyl-sn-glycero-3-phosphoethanolamine + 3-acyl-sn-glycerol <=> a 1-acyl-sn-glycero-3-phosphoethanolamine + 1,3-diacyl-sn-glycerol
  39871, rxn51081; Rhea 39871, 39872, 39873, 39874
a 2-acylglycerol + a 1,2-diacyl-sn-glycero-3-phosphocholine <=> a 1-acyl-sn-glycero-3-phosphocholine + a 2,3-diacyl-sn-glycerol
  39875, rxn51082; Rhea 39875, 39876, 39877, 39878
a 2-acylglycerol + a 1,2-diacyl-sn-glycero-3-phosphoethanolamine <=> a 1-acyl-sn-glycero-3-phosphoethanolamine + a 2,3-diacyl-sn-glycerol
  39879, rxn51083; Rhea 39879, 39880, 39881, 39882
O2 + 2 H+ + Narbomycin + 2 reduced [2Fe-2S]-[ferredoxin] <=> H2O + Pikromycin + 2 oxidized [2Fe-2S]-[ferredoxin]
  39887, rxn51084; Rhea 39887, 39888, 39889, 39890; not balanced as written (CPDFORMERROR)
dTDP-L-vancosamine + Desvancosaminyl-vancomycin <=> H+ + dTDP + Vancomycin
  39891, rxn51085; Rhea 39891, 39892, 39893, 39894
H2O + 1-O-alkyl-sn-glycero-3-phosphate <=> Phosphate + 1-Alkyl-sn-glycerol
  39915, rxn51086; Rhea 39915, 39916, 39917, 39918
H2O + 1-O-(alk-1-enyl)-sn-glycero-3-phosphate <=> Phosphate + 1-O-(alk-1-enyl)-sn-glycerol
  39919, rxn51087; Rhea 39919, 39920, 39921, 39922
H2O + 1-O-octadecyl-sn-glycero-3-phosphocholine => H+ + Phosphocholine + 1-O-octadecyl-sn-glycerol
  39923, rxn51088; Rhea 39923, 39924, 39925, 39926
H2O + 1-Alkyl-sn-glycero-3-phosphocholine <=> H+ + Choline + 1-O-alkyl-sn-glycero-3-phosphate
  39927, rxn51089; Rhea 39927, 39928, 39929, 39930
H2O + Glycerol trioleate => H+ + Oleate + 1,2-diolein
  39931, rxn51090; dG'0 -5.7 +/- 0.6 kcal/mol (eQuilibrator); Rhea 39931, 39932, 39933, 39934
H2O + 1,2-diolein <=> H+ + Oleate + (9Z-octadecenoyl)-glycerol
  39935, rxn51091; Rhea 39935, 39936, 39937, 39938; not balanced as written (MI:C:-18/H:-34/O:-1/R:2)
H2O + 1,3-di-(9Z-octadecenoyl)-glycerol <=> H+ + Oleate + (9Z-octadecenoyl)-glycerol
  39939, rxn51092; Rhea 39939, 39940, 39941, 39942; not balanced as written (MI:C:-18/H:-34/O:-1/R:2)
Glyceride + an acyl-CoA <=> CoA + a 1,2-diacylglycerol
  39943, rxn51093; Rhea 39943, 39944, 39945, 39946
H2O + 1,3-diacyl-sn-glycerol <=> Carboxylic acid + H+ + Diacylglycerides
  39947, rxn51094; Rhea 39947, 39948, 39949, 39950; not balanced as written (MI:C:-1/H:-1/O:-1/R:2|CI:1)
Oleoyl-CoA + 2-mono-C18:1 <=> CoA + 1,2-di-(9Z-octadecenoyl)-glycerol
  39951, rxn51095; dG'0 -1.3 +/- 0.6 kcal/mol (eQuilibrator); Rhea 39951, 39952, 39953, 39954
H2O + (9Z-octadecenoyl)-glycerol <=> H+ + Glycerol + Oleate
  39955, rxn51096; Rhea 39955, 39956, 39957, 39958; not balanced as written (MI:C:18/H:34/O:1/R:-2)
H2O + 1-hexadecanoylglycerol => H+ + Glycerol + Palmitate
  39959, rxn51097; Rhea 39959, 39960, 39961, 39962
H2O + 2-palmitoylglycerol => H+ + Glycerol + Palmitate
  39963, rxn51098; Rhea 39963, 39964, 39965, 39966
2-aminobut-2-enoate <=> 2-iminobutanoate
  39967, rxn51099; dG'0 0.0 +/- 0.0 kcal/mol (eQuilibrator); Rhea 39967, 39968, 39969, 39970
2-aminobut-2-enoate => 1-Aminocyclopropane-1-carboxylate
  39971, rxn51100; Rhea 39971, 39972, 39973, 39974
O2 + 2 H+ + Haloacetate + 2 Fe(II)-[cytochrome b5] <=> H2O + 2-Hydroxy carboxylate + 2 Fe(III)-[cytochrome b5]
  39983, rxn51101; Rhea 39983, 39984, 39985, 39986; not balanced as written (CPDFORMERROR)
Retinol + Glycerol trioleate <=> all-trans-retinyl 9Z-octadecenoate + di-(9Z)-octadecenoylglycerol
  39987, rxn51102; Rhea 39987, 39988, 39989, 39990; not balanced as written (MI:C:-18/H:-34/O:-1/R:2)
C26-CoA + (4R)-hydroxyeicosasphinganine <=> CoA + H+ + N-acyl-4-hydroxyeicosasphinganine
  39991, rxn51103; Rhea 39991, 39992, 39993, 39994
Sphingoid-1-phosphates <=> Phosphoethanolamine + RCHO
  39999, rxn51104; Rhea 39999, 40000, 40001, 40002
H2O + Tricaprilin => H+ + octanoate + 1,2-dicapryloyl-sn-glycerol
  40047, rxn51105; dG'0 -5.7 +/- 0.6 kcal/mol (eQuilibrator); Rhea 40047, 40048, 40049, 40050
H2O + Tricaprilin => H+ + octanoate + 2,3-dioctanoyl-sn-glycerol
  40055, rxn51106; dG'0 -5.7 +/- 0.6 kcal/mol (eQuilibrator); Rhea 40055, 40056, 40057, 40058
O2 + Docosanoate + reduced [NADPH--hemoprotein reductase] <=> H2O + H+ + 22-Hydroxydocosanoate + oxidized [NADPH--hemoprotein reductase]
  40079, rxn51107; Rhea 40079, 40080, 40081, 40082; not balanced as written (CPDFORMERROR)
O2 + hexacosanoate + reduced [NADPH--hemoprotein reductase] <=> H2O + H+ + 26-hydroxyhexacosanoate + oxidized [NADPH--hemoprotein reductase]
  40083, rxn51108; Rhea 40083, 40084, 40085, 40086; not balanced as written (CPDFORMERROR)
NAD + 22-Hydroxydocosanoate <=> NADH + H+ + 22-Oxo-docosanoate
  40087, rxn51109; dG'0 6.9 +/- 0.3 kcal/mol (eQuilibrator); Rhea 40087, 40088, 40089, 40090
NAD + 26-hydroxyhexacosanoate <=> NADH + H+ + 26-oxohexacosanoate
  40091, rxn51110; dG'0 6.9 +/- 0.3 kcal/mol (eQuilibrator); Rhea 40091, 40092, 40093, 40094
H2O + NAD + 26-oxohexacosanoate => NADH + 2 H+ + hexacosanedioate
  40095, rxn51111; dG'0 -8.9 +/- 0.4 kcal/mol (eQuilibrator); Rhea 40095, 40096, 40097, 40098
Lauroyl-CoA + 1-(9Z-octadecenoyl)-sn-glycero-3-phospho-(1'-sn-glycerol) <=> CoA + 1-(9Z-octadecenoyl)-2-dodecanoyl-sn-glycero-3-phospho-(1'-sn-glycerol)
  40099, rxn51112; dG'0 -0.3 +/- 0.6 kcal/mol (eQuilibrator); Rhea 40099, 40100, 40101, 40102
Lauroyl-CoA + 1-acyl-sn-glycero-3-phosphoglycerol (n-C16:0) <=> CoA + 1-hexadecanoyl-2-dodecanoyl-sn-glycero-3-phospho-(1'-sn-glycerol)
  40107, rxn51113; dG'0 -0.3 +/- 0.6 kcal/mol (eQuilibrator); Rhea 40107, 40108, 40109, 40110
H2O + Butyryl-CoA => CoA + H+ + Butyrate
  40111, rxn51114; dG'0 -6.7 +/- 1.5 kcal/mol (dGPredictor); Rhea 40111, 40112, 40113, 40114
O2 + OMEGA-HYDROXY-FATTY-ACID + reduced [NADPH--hemoprotein reductase] <=> 2 H2O + H+ + OMEGA-ALDEHYDE-FATTY-ACID + oxidized [NADPH--hemoprotein reductase]
  40123, rxn51115; Rhea 40123, 40124, 40125, 40126; not balanced as written (CPDFORMERROR)
O2 + OMEGA-ALDEHYDE-FATTY-ACID + reduced [NADPH--hemoprotein reductase] <=> H2O + 2 H+ + Alpha-omega-dicarboxylates + oxidized [NADPH--hemoprotein reductase]
  40127, rxn51116; Rhea 40127, 40128, 40129, 40130; not balanced as written (CPDFORMERROR)
H2O + (9Z)-tetradecenoyl-CoA => CoA + H+ + Myristoleic acid
  40135, rxn51117; dG'0 -6.7 +/- 1.5 kcal/mol (dGPredictor); Rhea 40135, 40136, 40137, 40138
O2 + Docosahexaenoic acid + reduced [NADPH--hemoprotein reductase] <=> H2O + H+ + (4Z,7Z,10Z,13Z,16Z,19Z)-22-hydroxydocosahexaenoate + oxidized [NADPH--hemoprotein reductase]
  40155, rxn51118; Rhea 40155, 40156, 40157, 40158; not balanced as written (CPDFORMERROR)
NADH + H+ + UDP-2-acetamido-2,6-dideoxy-beta-L-arabino-hexos-4-ulose <=> NAD + UDP-2-acetamido-2,6-dideoxy-beta-L-talose
  40159, rxn51119; dG'0 -2.2 +/- 0.4 kcal/mol (eQuilibrator); Rhea 40159, 40160, 40161, 40162
1-Acyl-sn-glycerol 3-phosphate + 16:1-delta9-CoA <=> CoA + 1-(9Z-octadecenoyl)-2-(9Z-hexadecenoyl)-sn-glycero-3-phosphate
  40195, rxn51120; dG'0 -0.3 +/- 0.6 kcal/mol (eQuilibrator); Rhea 40195, 40196, 40197, 40198
O2 + Palmitate + reduced [NADPH--hemoprotein reductase] <=> H2O + H+ + 16-Hydroxypalmitate + oxidized [NADPH--hemoprotein reductase]
  40199, rxn51121; Rhea 40199, 40200, 40201, 40202; not balanced as written (CPDFORMERROR)
O2 + Myristic acid + reduced [NADPH--hemoprotein reductase] <=> H2O + H+ + 14-hydroxytetradecanoate + oxidized [NADPH--hemoprotein reductase]
  40203, rxn51122; Rhea 40203, 40204, 40205, 40206; not balanced as written (CPDFORMERROR)
H2O + (2E)-tetradecenedioyl-CoA <=> (3S)-hydroxytetradecanedioyl-CoA
  40207, rxn51123; dG'0 -0.6 +/- 0.4 kcal/mol (eQuilibrator); Rhea 40207, 40208, 40209, 40210
NAD + (3S)-hydroxytetradecanedioyl-CoA <=> NADH + H+ + 3-oxotetradecanedioyl-CoA
  40211, rxn51124; dG'0 6.4 +/- 0.3 kcal/mol (eQuilibrator); Rhea 40211, 40212, 40213, 40214
O2 + FADH2 => FAD + H2O2
  40215, rxn51125; Rhea 40215, 40216, 40217, 40218
H2O + Malonyl-CoA => CoA + H+ + Malonate
  40219, rxn51126; dG'0 -5.4 +/- 0.4 kcal/mol (eQuilibrator); Rhea 40219, 40220, 40221, 40222
H2O + 4,8-dimethylnonanoyl-CoA => CoA + H+ + 4,8-dimethylnonanoate
  40223, rxn51127; dG'0 -6.7 +/- 1.5 kcal/mol (dGPredictor); Rhea 40223, 40224, 40225, 40226
Adenosine 3-5-bisphosphate + A47934 => 3-phosphoadenylylsulfate + desulfo-A47934
  40227, rxn51128; Rhea 40227, 40228, 40229, 40230
O2 + 2 H+ + 5beta-Cholestane-3alpha,7alpha,12alpha,26-tetrol + 2 Reduced adrenodoxin <=> 2 H2O + 3alpha,7alpha,12alpha-Trihydroxy-5beta-cholestan-26-al + 2 Oxidized adrenodoxin
  40231, rxn51129; Rhea 40231, 40232, 40233, 40234; not balanced as written (CPDFORMERROR)
ATP + CoA + Dodecanedioic acid <=> PPi + AMP + dodecanedioyl-CoA
  40239, rxn51130; dG'0 -3.2 +/- 1.6 kcal/mol (dGPredictor); Rhea 40239, 40240, 40241, 40242
NAD + (3R)-3-hydroxyhexadecanoyl-CoA <=> NADH + H+ + 3-Oxopalmitoyl-CoA
  40243, rxn51131; dG'0 6.4 +/- 0.3 kcal/mol (eQuilibrator); Rhea 40243, 40244, 40245, 40246
H+ + Methanol + 10-carboxy-13-deoxydaunorubicin => H2O + 4-O-methylrhodomycin D
  40251, rxn51132; Rhea 40251, 40252, 40253, 40254
H2O + (2E)-hexadecenedioyl-CoA <=> (3R)-hydroxyhexadecanedioyl-CoA
  40255, rxn51133; dG'0 -0.6 +/- 0.4 kcal/mol (eQuilibrator); Rhea 40255, 40256, 40257, 40258
H2O + (2E)-hexadecenedioyl-CoA <=> (3S)-hydroxyhexadecanedioyl-CoA
  40259, rxn51134; dG'0 -0.6 +/- 0.4 kcal/mol (eQuilibrator); Rhea 40259, 40260, 40261, 40262
NAD + (3R)-hydroxyhexadecanedioyl-CoA <=> NADH + H+ + 3-oxohexadecanedioyl-CoA
  40263, rxn51135; dG'0 6.4 +/- 0.3 kcal/mol (eQuilibrator); Rhea 40263, 40264, 40265, 40266
NAD + (3S)-hydroxyhexadecanedioyl-CoA <=> NADH + H+ + 3-oxohexadecanedioyl-CoA
  40267, rxn51136; dG'0 6.4 +/- 0.3 kcal/mol (eQuilibrator); Rhea 40267, 40268, 40269, 40270
O2 + tetradecanedioyl-CoA => H2O2 + (2E)-tetradecenedioyl-CoA
  40271, rxn51137; Rhea 40271, 40272, 40273, 40274
O2 + 16-carboxy-hexadecanoyl-CoA => H2O2 + (2E)-hexadecenedioyl-CoA
  40275, rxn51138; Rhea 40275, 40276, 40277, 40278
Carnitine + 16-carboxy-hexadecanoyl-CoA <=> CoA + O-hexadecanedioyl-L-carnitine
  40283, rxn51139; dG'0 0.9 +/- 0.4 kcal/mol (eQuilibrator); Rhea 40283, 40284, 40285, 40286
ATP + CoA + sebacate <=> PPi + AMP + decanedioyl-CoA
  40287, rxn51140; dG'0 -3.2 +/- 1.6 kcal/mol (dGPredictor); Rhea 40287, 40288, 40289, 40290
ATP + CoA + tetradecanedioate <=> PPi + AMP + tetradecanedioyl-CoA
  40291, rxn51141; dG'0 -3.2 +/- 1.6 kcal/mol (dGPredictor); Rhea 40291, 40292, 40293, 40294
ATP + CoA + Hexadecanedioate <=> PPi + AMP + 16-carboxy-hexadecanoyl-CoA
  40295, rxn51142; dG'0 -3.2 +/- 1.6 kcal/mol (dGPredictor); Rhea 40295, 40296, 40297, 40298
O2 + 2 H+ + 6-Deoxyerythronolide B + 2 reduced [2Fe-2S]-[ferredoxin] <=> H2O + Erythronolide B + 2 oxidized [2Fe-2S]-[ferredoxin]
  40299, rxn51143; Rhea 40299, 40300, 40301, 40302; not balanced as written (CPDFORMERROR)
Sulfur-Acceptors + dodecanedioyl-CoA <=> 2 H+ + Donor-H2 + (2E)-dodecenedioyl-CoA
  40303, rxn51144; Rhea 40303, 40304, 40305, 40306; not balanced as written (CI:2)
Sulfur-Acceptors + decanedioyl-CoA <=> 2 H+ + Donor-H2 + (2E)-decenedioyl-CoA
  40307, rxn51145; Rhea 40307, 40308, 40309, 40310; not balanced as written (CI:2)
O2 + Glutaryl-CoA => H2O2 + Glutaconyl-1-CoA
  40315, rxn51146; Rhea 40315, 40316, 40317, 40318
ATP + 1-octadecanoyl-2-(5Z,8Z,11Z,14Z-eicosatetraenoyl)-sn-glycerol <=> ADP + H+ + 1-octadecanoyl-2-(5Z,8Z,11Z,14Z-eicosatetraenoyl)-sn-glycero-3-phosphate
  40323, rxn51147; dG'0 -2.6 +/- 0.4 kcal/mol (eQuilibrator); Rhea 40323, 40324, 40325, 40326
ATP + 1,2-diolein <=> ADP + H+ + 1,2-(9Z-octadecenoyl)-sn-glycero-3-phosphate
  40327, rxn51148; dG'0 -2.6 +/- 0.4 kcal/mol (eQuilibrator); Rhea 40327, 40328, 40329, 40330
ATP + 1-eicosanoyl-2-(5Z,8Z,11Z,14Z)-eicosatetraenoyl-sn-glycerol <=> ADP + H+ + 1-eicosanoyl-2-(5Z,8Z,11Z,14Z)-eicosatetraenoyl-sn-glycero-3-phosphate
  40331, rxn51149; dG'0 -2.6 +/- 0.4 kcal/mol (eQuilibrator); Rhea 40331, 40332, 40333, 40334
ATP + 1-hexadecanoyl-2-(5Z,8Z,11Z,14Z-eicosatetraenoyl)-sn-glycerol <=> ADP + H+ + 1-hexadecanoyl-2-(5Z,8Z,11Z,14Z-eicosatetraenoyl)-sn-glycero-3-phosphate
  40335, rxn51150; dG'0 -2.6 +/- 0.4 kcal/mol (eQuilibrator); Rhea 40335, 40336, 40337, 40338
ATP + 1-octadecanoyl-2-(9Z,12Z)-octadecadienoyl-sn-glycerol <=> ADP + H+ + 1-18:0-2-18:2-phosphatidate
  40339, rxn51151; dG'0 -2.6 +/- 0.4 kcal/mol (eQuilibrator); Rhea 40339, 40340, 40341, 40342
CoA + 3-oxohexadecanedioyl-CoA <=> Acetyl-CoA + tetradecanedioyl-CoA
  40343, rxn51152; dG'0 -7.4 +/- 0.4 kcal/mol (eQuilibrator); Rhea 40343, 40344, 40345, 40346
CoA + 3-oxotetradecanedioyl-CoA <=> Acetyl-CoA + dodecanedioyl-CoA
  40347, rxn51153; dG'0 -7.4 +/- 0.4 kcal/mol (eQuilibrator); Rhea 40347, 40348, 40349, 40350
ATP + 1,2-di-(5Z,8Z,11Z,14Z)-eicosatetraenoyl-sn-glycerol <=> ADP + H+ + 1,2-di-(5Z,8Z,11Z,14Z)-eicosatetraenoyl-sn-glycero-3-phosphate
  40351, rxn51154; dG'0 -2.6 +/- 0.4 kcal/mol (eQuilibrator); Rhea 40351, 40352, 40353, 40354
ATP + 1,2-di-(9Z,12Z-octadecadienoyl)-sn-glycerol <=> ADP + H+ + 1,2-(9Z, 12Z-octadecadienoyl)-sn-glycero-3-phosphate
  40355, rxn51155; dG'0 -2.6 +/- 0.4 kcal/mol (eQuilibrator); Rhea 40355, 40356, 40357, 40358
ATP + 1-octadecanoyl-2-(4Z,7Z,10Z,13Z,16Z,19Z-docosahexaenoyl)-sn-glycerol <=> ADP + H+ + 1-octadecanoyl-2-(4Z,7Z,10Z,13Z,16Z,19Z-docosahexaenoyl)-sn-glycero-3-phosphate
  40359, rxn51156; dG'0 -2.6 +/- 0.4 kcal/mol (eQuilibrator); Rhea 40359, 40360, 40361, 40362
ATP + 1-octadecanoyl-2-(5Z,8Z,11Z,14Z)-eicosatetraenoyl-sn-glycero-3-phospho-1D-myo-inositol 4-phosphate <=> ADP + H+ + 1-octadecanoyl-2-(5Z,8Z,11Z,14Z)-eicosatetraenoyl-sn-glycero-3-phospho-1D-myo-inositol 4,5-bisphosphate
  40363, rxn51157; dG'0 -3.4 +/- 0.4 kcal/mol (eQuilibrator); Rhea 40363, 40364, 40365, 40366
ATP + 1-octadecanoyl-2-(9Z)-octadecenoyl-sn-glycero-3-phospho-1D-myo-inositol 4-phosphate <=> ADP + H+ + 1-octadecanoyl-2-(9Z)-octadecenoyl-sn-glycero-3-phospho-1D-myo-inositol 4,5-bisphosphate
  40367, rxn51158; dG'0 -3.4 +/- 0.4 kcal/mol (eQuilibrator); Rhea 40367, 40368, 40369, 40370
ATP + alpha-D-Man-(1->2)-alpha-D-Man-(1->2)-[alpha-D-Man-(1->3)-alpha-D-Man-(1->3)-alpha-D-Man-(1->2)-alpha-D-Man-(1->2)](n)-alpha-D-Man-(1->3)-alpha-D-Man-(1->3)-alpha-D-Man-(1->3)-alpha-D-GlcNAc-di-trans,octa-cis-undecaprenyl diphosphate <=> ADP + H+ + 3-O-phospho-alpha-D-Man-(1->2)-alpha-D-Man-(1->2)-[alpha-D-Man-(1->3)-alpha-D-Man-(1->3)-alpha-D-Man-(1->2)-alpha-D-Man-(1->2)](n)-alpha-D-Man-(1->3)-alpha-D-Man-(1->3)-alpha-D-Man-(1->3)-alpha-D-GlcNAc-di-trans,octa-cis-undecaprenyl diphosphate
  40371, rxn51159; Rhea 40371, 40372, 40373, 40374; not balanced as written (CPDFORMERROR)
ATP + 1-octadecanoyl-2-(5Z,8Z,11Z,14Z-eicosatetraenoyl)-sn-glycero-3-phospho-(1D-myo-inositol) <=> ADP + H+ + 1-octadecanoyl-2-(5Z,8Z,11Z,14Z)-eicosatetraenoyl-sn-glycero-3-phospho-1D-myo-inositol 5-phosphate
  40375, rxn51160; dG'0 -1.9 +/- 0.4 kcal/mol (eQuilibrator); Rhea 40375, 40376, 40377, 40378
ATP + 1-18:0-2-18:1-phosphatidylinositol <=> ADP + H+ + 1-octadecanoyl-2-(9Z)-octadecenoyl-sn-glycero-3-phospho-1D-myo-inositol 5-phosphate
  40379, rxn51161; dG'0 -1.9 +/- 0.4 kcal/mol (eQuilibrator); Rhea 40379, 40380, 40381, 40382
ATP + 1-18:0-2-18:2-phosphatidylinositol <=> ADP + H+ + 1-octadecanoyl-2-(9Z,12Z)-octadecadienoyl-sn-glycero-3-phospho-1D-myo-inositol 5-phosphate
  40383, rxn51162; dG'0 -1.9 +/- 0.4 kcal/mol (eQuilibrator); Rhea 40383, 40384, 40385, 40386
ATP + 1,2-(9Z,12Z-octadecadienoyl)-sn-glycero-3-phospho-(1'-myo-inositol) <=> ADP + H+ + 1,2-di(9Z,12Z)-octadecadienoyl-sn-glycero-3-phospho-1D-myo-inositol 5-phosphate
  40387, rxn51163; dG'0 -1.9 +/- 0.4 kcal/mol (eQuilibrator); Rhea 40387, 40388, 40389, 40390
1-O-alkyl-2-acyl-sn-glycerol + an acyl-CoA <=> CoA + 1-O-alkyl-2,3-diacyl-sn-glycerol
  40391, rxn51164; Rhea 40391, 40392, 40393, 40394
O2 + H+ + 1,2-dihydro-beta-NADP => NADP + H2O2
  40399, rxn51165; Rhea 40399, 40400, 40401, 40402
ATP + 1-O-hexadecyl-2-(5Z,8Z,11Z,14Z-eicosatetraenoyl)-sn-glycerol <=> ADP + H+ + 1-O-hexadecyl-2-(5Z,8Z,11Z,14Z-eicosatetraenoyl)-sn-glycero-3-phosphate
  40403, rxn51166; dG'0 -2.6 +/- 0.4 kcal/mol (eQuilibrator); Rhea 40403, 40404, 40405, 40406
ATP + 1-O-Hexadecyl-2-(9Z-octadecenoyl)-sn-glycerol <=> ADP + H+ + 1-O-hexadecyl-2-(9Z-octadecenoyl)-sn-glycero-3-phosphate
  40407, rxn51167; dG'0 -2.6 +/- 0.4 kcal/mol (eQuilibrator); Rhea 40407, 40408, 40409, 40410
L-Inositol + CDP-1,2-dipalmitoylglycerol <=> CMP + H+ + 1,2-dihexadecanoyl-sn-glycero-3-phospho-(1D-myo-inositol)
  40411, rxn51168; Rhea 40411, 40412, 40413, 40414
H2O + 2,6,10,14-tetramethylpentadecanoyl-CoA => CoA + H+ + pristanate
  40415, rxn51169; dG'0 -7.0 +/- 0.4 kcal/mol (eQuilibrator); Rhea 40415, 40416, 40417, 40418
H2O + phytanoyl-CoA => CoA + H+ + Phytanate
  40419, rxn51170; dG'0 -7.0 +/- 0.4 kcal/mol (eQuilibrator); Rhea 40419, 40420, 40421, 40422
O2 + 2 H+ + (7Z,10Z,13Z,16Z)-Docosatetraenoyl-CoA + 2 Fe(II)-[cytochrome b5] <=> 2 H2O + (7Z,10Z,13Z,16Z,19Z)-Docosapentaenoyl-CoA + 2 Fe(III)-[cytochrome b5]
  40423, rxn51171; Rhea 40423, 40424, 40425, 40426; not balanced as written (CPDFORMERROR)
H2O + 1-hexadecanoyl-2-(5Z,8Z,11Z,14Z-eicosatetraenoyl)-sn-glycero-3-phosphocholine => H+ + Arachidonate + 1-Palmitoylglycerophosphocholine
  40427, rxn51172; dG'0 -6.5 +/- 0.7 kcal/mol (eQuilibrator); Rhea 40427, 40428, 40429, 40430
H2O + 1-hexadecanoyl-2-(5Z,8Z,11Z,14Z-eicosatetraenoyl)-sn-glycero-3-phosphoethanolamine => H+ + Arachidonate + 1-16:0-lysoPE
  40431, rxn51173; dG'0 -6.5 +/- 0.7 kcal/mol (eQuilibrator); Rhea 40431, 40432, 40433, 40434
H2O + 1-Palmitoylglycerophosphocholine => H+ + Palmitate + Glycerophosphocholine
  40435, rxn51174; Rhea 40435, 40436, 40437, 40438
6-sulfo-beta-D-quinovose <=> 6-deoxy-6-sulfo-D-fructose
  40439, rxn51175; dG'0 0.4 +/- 0.1 kcal/mol (eQuilibrator); MetaCyc RXN-15296; Rhea 40439, 40440, 40441, 40442
(2R)-pristanoyl-CoA <=> (2S)-pristanoyl-CoA
  40447, rxn51176; dG'0 0.0 +/- 0.0 kcal/mol (eQuilibrator); Rhea 40447, 40448, 40449, 40450
H2O + 1-octadecanoyl-2-(5Z,8Z,11Z,14Z-eicosatetraenoyl)-sn-glycero-3-phosphate => H+ + Arachidonate + 1-octadecanoyl-sn-glycerol 3-phosphate
  40451, rxn51177; dG'0 -6.6 +/- 0.7 kcal/mol (eQuilibrator); Rhea 40451, 40452, 40453, 40454
(25R)-3alpha,7alpha,12alpha-trihydroxy-5beta-cholestan-26-oyl-CoA <=> (25S)-3alpha,7alpha,12alpha-Trihydroxy-5beta-cholestan-26-oyl-CoA
  40455, rxn51178; dG'0 0.0 +/- 0.0 kcal/mol (eQuilibrator); Rhea 40455, 40456, 40457, 40458
O2 + (2S)-pristanoyl-CoA => H2O2 + (2E)-pristenoyl-CoA
  40459, rxn51179; Rhea 40459, 40460, 40461, 40462
H2O + 1',3'-bis[1,2-di-(9Z-octadecenoyl)-sn-glycero-3-phospho]-glycerol => H+ + Oleate + 1'-[1,2-di-(9Z-octadecenoyl)-sn-glycero-3-phospho]-3'-[1-(9Z-octadecenoyl)-sn-glycero-3-phospho]-glycerol
  40463, rxn51180; dG'0 -6.7 +/- 0.6 kcal/mol (eQuilibrator); Rhea 40463, 40464, 40465, 40466
H2O + 1'-[1,2-di-(9Z-octadecenoyl)-sn-glycero-3-phospho]-3'-[1-(9Z-octadecenoyl)-sn-glycero-3-phospho]-glycerol => H+ + Oleate + 1',3'-bis-[1-(9Z-octadecenoyl)-sn-glycero-3-phospho]-glycerol
  40467, rxn51181; dG'0 -6.7 +/- 0.6 kcal/mol (eQuilibrator); Rhea 40467, 40468, 40469, 40470
O2 + (2S)-methylpentadecanoyl-CoA => H2O2 + 2-methyl-(2E)-pentadecenoyl-CoA
  40471, rxn51182; Rhea 40471, 40472, 40473, 40474
H2O + Tributyrin <=> H+ + Butyrate + dibutanoylglycerol
  40475, rxn51183; Rhea 40475, 40476, 40477, 40478; not balanced as written (MI:C:-4/H:-8/O:-1/R:2)
H2O + 1-O-hexadecyl-2-acetyl-sn-glycero-3-phosphocholine => Acetate + H+ + 1-O-hexadecyl-sn-glycero-3-phosphocholine
  40479, rxn51184; dG'0 -8.3 +/- 0.6 kcal/mol (eQuilibrator); Rhea 40479, 40480, 40481, 40482
H2O + 1-hexadecanoyl-2-(5-oxopentanoyl)-sn-glycero-3-phosphocholine => H+ + 5-Oxopentanoate + 1-Palmitoylglycerophosphocholine
  40483, rxn51185; dG'0 -6.7 +/- 0.6 kcal/mol (eQuilibrator); Rhea 40483, 40484, 40485, 40486
H2O + 1,2-dihexadecanoyl-sn-glycero-3-phosphocholine => H+ + Palmitate + 2-hexadecanoyl-sn-glycero-3-phosphocholine
  40487, rxn51186; Rhea 40487, 40488, 40489, 40490
H2O + 1,2-di-(9Z)-octadecenoyl-sn-glycero-3-phospho-L-serine => H+ + Oleate + 2-(9Z-octadecenoyl)-sn-glycero-3-phospho-L-serine
  40491, rxn51187; dG'0 -5.7 +/- 0.6 kcal/mol (eQuilibrator); Rhea 40491, 40492, 40493, 40494
O2 + N-[omega-(9Z,12Z)-octadecadienoyloxy]acyl-beta-D-glucosyl-(1<->1)-octadecasphing-4E-enine <=> N-[omega-(9R)-hydroperoxy-(10E,12Z)-octadecadienoyloxy]acyl-beta-D-glucosyl-(1<->1)-octadecasphing-4E-enine
  40495, rxn51188; Rhea 40495, 40496, 40497, 40498
H2O + 1-(9Z-octadecenoyl)-sn-glycero-3-phospho-L-serine => H+ + Oleate + Glycerophosphoserine
  40499, rxn51189; dG'0 -5.7 +/- 0.6 kcal/mol (eQuilibrator); Rhea 40499, 40500, 40501, 40502
N-[omega-(9R)-hydroperoxy-(10E,12Z)-octadecadienoyloxy]acyl-beta-D-glucosyl-(1<->1)-octadecasphing-4E-enine <=> N-[omega-(9R,10R)-epoxy-(13R)-hydroxy-(11E)-octadecadienoyloxy]acyl-beta-D-glucosyl-(1<->1)-octadecasphing-4E-enine
  40503, rxn51190; Rhea 40503, 40504, 40505, 40506
H2O + CPD-17523 <=> H+ + Palmitate + a 2-acyl-sn-glycero-3-phosphocholine
  40507, rxn51191; Rhea 40507, 40508, 40509, 40510
6-deoxy-6-sulfo-D-fructose 1-phosphate <=> Glycerone-phosphate + (2S)-2-hydroxy-3-oxopropane 1-sulfonate
  40515, rxn51192; dG'0 3.9 +/- 0.3 kcal/mol (eQuilibrator); MetaCyc RXN-15298; Rhea 40515, 40516, 40517, 40518
H2O + 1-octadecanoyl-2-(5Z,8Z,11Z,14Z-eicosatetraenoyl)-sn-glycero-3-phosphocholine => H+ + Arachidonate + 1-18:0-lysoPC
  40519, rxn51193; dG'0 -6.5 +/- 0.7 kcal/mol (eQuilibrator); Rhea 40519, 40520, 40521, 40522
Succinate + a_quinone <=> Fumarate + a quinol
  40523, rxn51194; Rhea 40523, 40524, 40525, 40526
O2 + 2 H+ + Narbomycin + 2 reduced [2Fe-2S]-[ferredoxin] <=> H2O + Neopikromycin + 2 oxidized [2Fe-2S]-[ferredoxin]
  40531, rxn51196; Rhea 40531, 40532, 40533, 40534; not balanced as written (CPDFORMERROR)
2 O2 + 4 H+ + Narbomycin + 4 reduced [2Fe-2S]-[ferredoxin] <=> 2 H2O + Novapikromyin + 4 oxidized [2Fe-2S]-[ferredoxin]
  40535, rxn51197; Rhea 40535, 40536, 40537, 40538; not balanced as written (CPDFORMERROR)
O2 + 2 H+ + YC-17 + 2 reduced [2Fe-2S]-[ferredoxin] <=> H2O + Methymycin + 2 oxidized [2Fe-2S]-[ferredoxin]
  40539, rxn51198; Rhea 40539, 40540, 40541, 40542; not balanced as written (CPDFORMERROR)
O2 + 2 H+ + YC-17 + 2 reduced [2Fe-2S]-[ferredoxin] <=> H2O + Neomethymycin + 2 oxidized [2Fe-2S]-[ferredoxin]
  40543, rxn51199; Rhea 40543, 40544, 40545, 40546; not balanced as written (CPDFORMERROR)
2 O2 + 4 H+ + YC-17 + 4 reduced [2Fe-2S]-[ferredoxin] <=> 2 H2O + Novamethymycin + 4 oxidized [2Fe-2S]-[ferredoxin]
  40547, rxn51200; Rhea 40547, 40548, 40549, 40550; not balanced as written (CPDFORMERROR)
O2 + 2 H+ + Donor-H2 + dTDP-2,3,6-trideoxy-3-C-methyl-4-O-methyl-3-nitroso-beta-L-arabino-hexopyranose <=> H2O + Sulfur-Acceptors + dTDP-beta-L-evernitrose
  40567, rxn51201; Rhea 40567, 40568, 40569, 40570; not balanced as written (CI:-2)
H2O + 1-hexadecanoyl-2-(5Z,8Z,11Z,14Z-eicosatetraenoyl)-sn-glycero-3-phosphocholine => H+ + Palmitate + 2-(5Z,8Z,11Z,14Z)-eicosatetraenoyl-sn-glycero-3-phosphocholine
  40571, rxn51202; Rhea 40571, 40572, 40573, 40574
H2O + Glutaryl-CoA => CoA + H+ + Glutarate
  40575, rxn51203; dG'0 -6.7 +/- 1.5 kcal/mol (dGPredictor); Rhea 40575, 40576, 40577, 40578
H2O + 1-O-(1Z)-hexadecenyl-2 (5Z,8Z,11Z,14Z)-eicosatetraenoyl-sn-glycero-3-phosphocholine => H+ + Arachidonate + 1-(1Z-hexadecenyl)-sn-glycero-3-phosphocholine
  40579, rxn51204; dG'0 -6.5 +/- 0.7 kcal/mol (eQuilibrator); Rhea 40579, 40580, 40581, 40582
H2O + Adipyl-CoA => CoA + H+ + Adipate
  40583, rxn51205; dG'0 -6.7 +/- 1.5 kcal/mol (dGPredictor); Rhea 40583, 40584, 40585, 40586
H2O + octanedioyl-CoA => CoA + H+ + suberate
  40587, rxn51206; dG'0 -6.7 +/- 1.5 kcal/mol (dGPredictor); Rhea 40587, 40588, 40589, 40590
H2O + decanedioyl-CoA => CoA + H+ + sebacate
  40591, rxn51207; dG'0 -6.7 +/- 1.5 kcal/mol (dGPredictor); Rhea 40591, 40592, 40593, 40594
H2O + dodecanedioyl-CoA => CoA + H+ + Dodecanedioic acid
  40595, rxn51208; dG'0 -6.7 +/- 1.5 kcal/mol (dGPredictor); Rhea 40595, 40596, 40597, 40598
H2O + 1-hexadecanoyl-2-acyl-sn-glycero-3-phosphoethanolamine <=> H+ + Palmitate + L-1-Lysophosphatidylethanolamine
  40599, rxn51209; Rhea 40599, 40600, 40601, 40602
H2O + 1-(9Z,12Z-octadecadienoyl)-sn-glycerol => H+ + Glycerol + Linoleate
  40603, rxn51210; Rhea 40603, 40604, 40605, 40606
H2O + 1-monomyristin => H+ + Glycerol + Myristic acid
  40607, rxn51211; dG'0 -6.7 +/- 0.7 kcal/mol (eQuilibrator); Rhea 40607, 40608, 40609, 40610
H2O + trihexanoylglycerol => H+ + Hexanoate + 2,3-dihexanoyl-sn-glycerol
  40611, rxn51212; dG'0 -5.7 +/- 0.6 kcal/mol (eQuilibrator); Rhea 40611, 40612, 40613, 40614
H2O + tridecanoylglycerol => H+ + Decanoate + 2,3-didecanoyl-sn-glycerol
  40615, rxn51213; dG'0 -5.7 +/- 0.6 kcal/mol (eQuilibrator); Rhea 40615, 40616, 40617, 40618
H2O + tridodecanoylglycerol => H+ + ddca + 2,3-didodecanoyl-sn-glycerol
  40619, rxn51214; dG'0 -5.7 +/- 0.6 kcal/mol (eQuilibrator); Rhea 40619, 40620, 40621, 40622
H2O + tritetradecanoylglycerol => H+ + Myristic acid + 2,3-ditetradecanoyl-sn-glycerol
  40623, rxn51215; dG'0 -5.7 +/- 0.6 kcal/mol (eQuilibrator); Rhea 40623, 40624, 40625, 40626
H2O + glycerol tripalmitate => H+ + Palmitate + 2,3-dihexadecanoyl-sn-glycerol
  40627, rxn51216; Rhea 40627, 40628, 40629, 40630
H2O + trioctadecanoylglycerol => H+ + ocdca + 2,3-dioctadecanoyl-sn-glycerol
  40631, rxn51217; dG'0 -5.7 +/- 0.6 kcal/mol (eQuilibrator); Rhea 40631, 40632, 40633, 40634
H2O + 1,3-dihexadecanoyl-2-(9Z-octadecenoyl)glycerol => H+ + Palmitate + 2-(9Z-octadecenoyl)-3-hexadecanoyl-sn-glycerol
  40635, rxn51218; Rhea 40635, 40636, 40637, 40638